Pathway figure: A working model showing the ability of andrographolide to regulate the migration ability of CCA cells
Paper: Andrographolide Inhibits Cholangiocarcinoma Cell Migration by Down-Regulation of Claudin-1 via the p-38 Signaling Pathway. Phorutai Pearngam, et al. Front Pharmacol. 2019;10:827. PMC6669233, Figure 7
Possible Homo sapiens genes, matched automatically to the figure's text: MAPK8, MAPK11, MAPK9, MAPK10, MAPK14, MAPK12, MAPK13, SNAI1
